Pathway figure: Autophagy in alcohol-induced liver diseases
Paper: Autophagy in alcohol-induced liver diseases. Angela Dolganiuc, et al. Alcohol Clin Exp Res. ;36(8):1301-1308. PMC3653416, F2
Automatic matches of the figure's words to Homo sapiens gene names (unchecked): CYP2E1, MTOR, ULK1, LAMP1, ATG7

Caption: Cellular receptors trigger the autophagy following the classic 4 stages, as described in the text. Alcohol exposure triggers autophagy. Alcohol and/or its metabolites inhibit the mTOR pathway thus releasing its inhibition of autophagy. The effect of alcohol on protein in the final stages of autophagy, namely autophagosome-lysosome fusion, and on catabolism of cargo proteins is still unclear. The existence of alcohol-induced mitophagy is unknown. The effect of alcohol on receptor-initiated autophagy and their downstream signaling pathways remain largely unexplored. Known effects are depicted with lines and arrows; unknowns are depicted with “?” sign; the up- and down-regulation is depicted by the orientation of the arrows.
